Published model iMO1056: Glycerophospholipid metabolism
Organism: Pseudomonas aeruginosa PAO1
2 reactions and 1 gene.
The model file names no subsystems; reactions are grouped by the subsystem or pathway that their identifiers have in BiGG, VMH, KEGG or MetaCyc, so a group may be only a fragment of its pathway.

- sn-Glycero-3-phosphocholine + H2O → Choline + sn-Glycerol 3-phosphate + H+ in the cytosol. Glycerophosphodiester phosphodiesterase (sn-Glycero-3-phosphocholine) (EC 3.1.4.2, 3.1.4.46), encoded by glpQ [PA0347].
- sn-Glycero-3-phosphoethanolamine + H2O → Ethanolamine + sn-Glycerol 3-phosphate + H+ in the cytosol. Glycerophosphodiester phosphodiesterase (Glycerophosphoethanolamine) (EC 3.1.4.2, 3.1.4.46), encoded by glpQ [PA0347].